Pathway: sucrose metabolism
Organism: Vibrio cholerae serotype O1 (strain ATCC 39315 / El Tor Inaba N16961)

Class: Glycan biosynthesis

Member: Probable sucrose-6-phosphate hydrolase, gene VC_A0655, UniProt Q9KLT6, EC 3.2.1.26
  Hydrolysis of terminal non-reducing beta-D-fructofuranoside residues in beta-D-fructofuranosides.
  Location: Cytoplasm
